# C1RL
Organism: Homo sapiens
Modification: cleavage
Protein name: Complement C1r subcomponent-like protein

Substrates and sites (the sources may list a subunit or partner of the modifying enzyme):
1. HP: Arg161 [SIGNOR; PMID 15385675]